Organism: Methanocaldococcus jannaschii (strain ATCC 43067 / DSM 2661 / JAL-1 / JCM 10045 / NBRC 100440) (Methanococcus jannaschii)

Sub-pathway: L-seryl-tRNA(Sec) from L-serine and tRNA(Sec)
Step 1 of 1: Type-2 serine--tRNA ligase, gene serS (MJ1077), UniProt Q58477, EC 6.1.1.11
  tRNA(Ser) + L-serine + ATP = L-seryl-tRNA(Ser) + AMP + diphosphate + H(+) [RHEA:12292]
  tRNA(Sec) + L-serine + ATP = L-seryl-tRNA(Sec) + AMP + diphosphate + H(+) [RHEA:42580]
  Cofactors: Zn(2+)
  Location: Cytoplasm

Sub-pathway: selenocysteinyl-tRNA(Sec) from L-seryl-tRNA(Sec) (archaeal/eukaryal route)
Step 1 of 2: L-seryl-tRNA(Sec) kinase, gene pstK (MJ1538), UniProt Q58933, EC 2.7.1.164
  L-seryl-tRNA(Sec) + ATP = O-phospho-L-seryl-tRNA(Sec) + ADP [RHEA:25037]
  Function: Specifically phosphorylates seryl-tRNA(Sec) to O-phosphoseryl-tRNA(Sec), an activated intermediate for selenocysteine biosynthesis.
Step 2 of 2: O-phosphoseryl-tRNA(Sec) selenium transferase, gene spcS (MJ0610), UniProt Q58027, EC 2.9.1.2
  O-phospho-L-seryl-tRNA(Sec) + selenophosphate + H2O = L-selenocysteinyl-tRNA(Sec) + 2 phosphate [RHEA:25041]
  Cofactors: pyridoxal 5'-phosphate
  Evidence for the pathway: by similarity

Pathway: selenocysteinyl-tRNA(Sec) biosynthesis (aminoacyl-trna biosynthesis) in Methanocaldococcus jannaschii (strain ATCC 43067 / DSM 2661 / JAL-1 / JCM 10045 / NBRC 100440) (Methanococcus jannaschii).
